Reaction: a [peptide]-C-terminal glycine + 2 L-ascorbate + O2 = a [peptide]-C-terminal (2S)-2-hydroxyglycine + 2 monodehydro-L-ascorbate radical + H2O
Not balanced or not checked.
Compounds:
- a [peptide]-C-terminal glycine (MNXM1090654; rheaG:13486)
- L-ascorbate (MNXM727871; chebi:38290), C6H7O6, charge -1, SMILES O=C1O[C@H]([C@@H](O)CO)C([O-])=C1O
- O2 (MNXM735438; chebi:15379), O2, charge 0, SMILES O=O
- a [peptide]-C-terminal (2S)-2-hydroxyglycine (MNXM1091061; rheaG:15321)
- monodehydro-L-ascorbate radical (MNXM1106976; chebi:59513), C6H6O6, charge -1, SMILES [O]C1=C([O-])C(=O)O[C@@H]1[C@@H](O)CO
- H2O (WATER; mnx:WATER), H2O, charge 0, SMILES [H]O[H]

The same reaction in each source database:
- Rhea: a [peptide]-C-terminal glycine + 2 L-ascorbate + O2 = a [peptide]-C-terminal (2S)-2-hydroxyglycine + 2 monodehydro-L-ascorbate radical + H2O

Names: peptidylglycine monooxygenase
EC numbers: 1.14.17.3 (peptidylglycine monooxygenase)
Source identifiers: Rhea 21452
MetaNetX MNXR166147
